Lead
organism not stated, Comparative Toxicogenomics Database, MeSH D007854

Lead results in decreased activity of protein:
- ALAD (PMID 15950499)
- SLC13A1 (PMID 9486223)
- SP1 (PMID 11377384)

Lead affects the expression of mRNA:
- GRIN1, GRIN2A, GRIN2B (PMID 12480136)

Lead results in increased expression of protein:
- APP (PMID 16484331)
- PTGS2 (PMID 12761246)

Lead binds to protein:
- GPX3 (PMID 32678766)
- HSPA5 (PMID 21815057)

Lead results in decreased expression of protein:
- GRIN2A (PMID 12480136)
- GUCY1B1 (PMID 12761246)

Interactions in context:
- APOE gene affects the susceptibility to Lead (PMID 20681587)
- Tetradecanoylphorbol Acetate promotes the reaction [Lead results in decreased activity of CYP1A1 protein] (PMID 18078826)
- Lead affects the expression of and affects the splicing of GRIN1 mRNA (PMID 12480136)
- Ascorbic Acid inhibits the reaction [Lead results in decreased expression of GUCY1B1 protein] (PMID 12761246)
- N-(2-(4-bromocinnamylamino)ethyl)-5-isoquinolinesulfonamide inhibits the reaction [Lead results in decreased expression of GUCY1B1 protein] (PMID 12761246)
- rofecoxib inhibits the reaction [Lead results in decreased expression of GUCY1B1 protein] (PMID 12761246)
- HFE gene polymorphism affects the susceptibility to Lead (PMID 20659343)
- Ascorbic Acid inhibits the reaction [Lead results in increased expression of PTGS2 protein] (PMID 12761246)
- SLC11A2 protein affects the transport of Lead (PMID 16552559)

Effects on cell and tissue processes:
- Lead results in increased positive regulation of transmission of nerve impulse, in Sympathetic Nervous System (PMID 29457680)
